Reaction: adenosine 3',5'-bisphosphate (MNXM1103458) + H(+) (MNXM1) + dopamine 3-O-sulfate (MNXM2668) = 3'-phosphoadenylyl sulfate (MNXM1104555) + dopamine (MNXM205)
Mass and charge balanced.

The same reaction in each source database:
- BiGG: H+ + Adenosine 3',5'-bisphosphate + Dopamine 3-O-sulfate = 3'-Phosphoadenylyl sulfate + Dopamine
- MetaCyc: dopamine + 3'-phosphoadenylyl-sulfate => adenosine 3',5'-bisphosphate + H+ + dopamine 3-O-sulfate
- Rhea: dopamine + 3'-phosphoadenylyl sulfate = dopamine 3-O-sulfate + adenosine 3',5'-bisphosphate + H(+)
- ModelSEED: 3-phosphoadenylylsulfate + Dopamine = Adenosine 3-5-bisphosphate + H+ + Dopamine 3-O-sulfate
- VMH: Phosphoadenosine phosphosulfate + Dopamine => h + adenosine 3,5-bismonophosphate(4-) + dopamine 3-O-sulfate

Names: Dopamine Sulfotransferase; RXN6666-9.c; aryl sulfotransferase
EC numbers: 2.8.2.1 (aryl sulfotransferase)
Source identifiers: BiGG DOPASULT, MetaCyc RXN6666-9, Rhea 67880, ModelSEED rxn27002, VMH DOPASULT
MetaNetX MNXR190942
